Organism: Pseudomonas aeruginosa PAO1
Source: PAMDB

Proteins:
cobalamin (5'-phosphate) synthase (cobV, PA1281); Bifunctional adenosylcobalamin biosynthesis protein cobU (cobU, PA1279); Zinc import ATP-binding protein ZnuC (znuC, PA5500)

Metabolites:
Adenosine diphosphate; Phosphate; Nicotinic acid; Water; Pyrophosphate; Triphosphate; Dimethylbenzimidazole; N1-(5-Phospho-a-D-ribosyl)-5,6-dimethylbenzimidazole; Cobinamide; Adenosyl cobinamide; Hydrogen Ion; Adenosine triphosphate; Adenosylcobinamide-GDP; Guanosine triphosphate

Pathway: adenosylcobalamin salvage from cobinamide